Organism: Polynucleobacter necessarius subsp. necessarius (strain STIR1)

Sub-pathway: succinate from succinyl-CoA (ligase route)
Step 1 of 1: Succinate--CoA ligase [ADP-forming] subunit beta, gene sucC (Pnec_1547), UniProt B1XRZ4, EC 6.2.1.5
  succinyl-CoA + ADP + phosphate => succinate + ATP + CoA [RHEA:17661]
  succinyl-CoA + GDP + phosphate => GTP + succinate + CoA [RHEA:22120]
  Cofactors: Mg(2+)
  Function: Succinyl-CoA synthetase functions in the citric acid cycle (TCA), coupling the hydrolysis of succinyl-CoA to the synthesis of either ATP or GTP and thus represents the only step of substrate-level phosphorylation in the TCA. The beta subunit provides nucleotide specificity of the enzyme and binds the substrate succinate, while the binding sites for coenzyme A and phosphate are found in the alpha subunit.
  Evidence for the pathway: by sequence model

Pathway: tricarboxylic acid cycle (carbohydrate metabolism) in Polynucleobacter necessarius subsp. necessarius (strain STIR1).
